tetrahedral aminopeptidase
KEGG ortholog K20608
Symbol: tet
EC: 3.4.11.-

## Functional classification
KEGG Orthology (KO) > Brite Hierarchies > Protein families: metabolism > Peptidases and inhibitors
Peptidases and inhibitors > Metallo peptidases > Family M42: glutamyl aminopeptidase family

## Cross-references
COG: COG1363

## References
Dura MA et al. Characterization of a TET-like aminopeptidase complex from the hyperthermophilic archaeon Pyrococcus horikoshii. Biochemistry 44:3477-86 (2005) doi:10.1021/bi047736j
